Candidate Homo sapiens genes, from OCR of the figure and alias matching: GAPDH, RHEB, EEF2K, MTOR, BDNF

Caption: Effects of ketamine on the glutamatergic synapse. Ketamine acts as an NMDA antagonist on GABAergic interneurons, as well as on postsynaptic glutamatergic neurons. Antagonism in the former results in disinhibition of presynaptic glutamatergic neurons, thus favoring activation of AMPAR in postsynaptic glutamatergic neurons. This, along with activation of voltage-dependent calcium channels, results in activation of the PI3K pathway which leads to increased mTOR activity. Furthermore, antagonism of NMDAR leads to inhibition of the nitric oxide pathway, which in turn leads to Rheb stabilization and mTOR pathway potentiation. mTOR increases p70s6K activity, which promotes BDNF signaling. BDNF activity is also favored by the inactivation of eEf2K secondary to NMDAR antagonism.
Paper: Depression as a Neuroendocrine Disorder: Emerging Neuropsychopharmacological Approaches beyond Monoamines. Mervin Chávez-Castillo, et al. Adv Pharmacol Sci. 2019;2019:7943481. PMC6335777, F2
Pathway figure: Ketamine on the glutamatergic synapse
